Caption: FIPs immunomodulatory mechanism by toll-like receptors (TLRs) signaling pathway.
Paper: Immunomodulatory Effects of Edible and Medicinal Mushrooms and Their Bioactive Immunoregulatory Products. Shuang Zhao, et al. J Fungi (Basel). 2020 Dec;6(4):269. PMC7712035, F5
Pathway figure: FIPs immunomodulatory mechanism by toll-like receptors (TLRs) signaling pathway
